HMG
GO-CAM causal activity model. Organism: Homo sapiens.

Activities in causal order:
1. ubiquitin-like ligase-substrate adaptor activity, enabled by URS000076E9A3_9606 [PMID 39307047]
   input: TP53 [PMID 39307047]; MDM2 [PMID 39307047]
   occurs in: cytosol [PMID 39307047]
   part of: positive regulation of proteasomal ubiquitin-dependent protein catabolic process (part of negative regulation of ferroptosis) [PMID 39307047]
   directly positively regulates (+) step 2 (MDM2 ubiquitin protein ligase activity) [PMID 39307047]

2. ubiquitin protein ligase activity, enabled by MDM2 [PMID 39307047]
   input: TP53 [PMID 39307047]
   occurs in: cytosol [PMID 39307047]
   part of: positive regulation of proteasomal ubiquitin-dependent protein catabolic process [PMID 39307047]; positive regulation of proteasomal ubiquitin-dependent protein catabolic process [PMID 39307047]

Gene products: MDM2, TP53, URS000076E9A3_9606